Organism: Homo sapiens

Regulation collected from pathway and interaction resources:
1. INSL5 (Insulin-like peptide INSL5) activates [this gene product] [CellChatDB, CellPhoneDB, CellTalkDB, EMBRACE, Fantom5, Guide2Pharma, HINT, HPMR, KEGG, Ramilowski2015, Wang, connectomeDB2020, iTALK, scConnect; PMID 1546592515525630, 15465925, 15525639, 25761609, 27888281, 18582868, 18682868, 22257012, 24188028, 25043977, 26661035, 26824523, 29535183, 31780677, 36717591, 16, 27243554]
2. RLN3 (Relaxin-3) activates [this gene product] [CellChatDB, CellPhoneDB, CellTalkDB, Fantom5, Guide2Pharma, HINT, HPMR, HPRD, LMPID, Ramilowski2015, Wang, connectomeDB2020, iTALK, scConnect; PMID 14522967, 25761609, 27888281, 17606621, 18582868, 31780677, 24802387, 15367576, 15525639]
3. KNG1 (Kininogen-1) acts on [this gene product] [CellPhoneDB, CellTalkDB, Cellinker, Fantom5, HPRD, Ramilowski2015, connectomeDB2020, iTALK; PMID 14530218]
4. Signalling regulators without a cited paper, each acts on [this gene product]: INSL3, RLN1 [CellChatDB]

Intercellular roles and location: cell surface, extracellular, plasma membrane, plasma membrane transmembrane, receptor, transmembrane

Target: RXFP4
Identifier: Q8TDU9
Protein name: Relaxin-3 receptor 2